3,4,5-trihydroxy-N-(4-(thiazol-2-ylsulfamoyl)-phenyl)-benzamide
Rattus norvegicus, Comparative Toxicogenomics Database, MeSH C000594958

3,4,5-trihydroxy-N-(4-(thiazol-2-ylsulfamoyl)-phenyl)-benzamide results in increased expression of mRNA:
- Acan, Col2a1, Sox9 (PMID 26107568)

3,4,5-trihydroxy-N-(4-(thiazol-2-ylsulfamoyl)-phenyl)-benzamide results in decreased expression of mRNA:
- Col1a1 (PMID 26107568)

Interactions in context:
- 3,4,5-trihydroxy-N-(4-(thiazol-2-ylsulfamoyl)-phenyl)-benzamide inhibits the reaction [IL1B protein results in decreased expression of TIMP1 mRNA] (PMID 26107568)
- 3,4,5-trihydroxy-N-(4-(thiazol-2-ylsulfamoyl)-phenyl)-benzamide inhibits the reaction [IL1B protein results in decreased secretion of TIMP1 protein] (PMID 26107568)
- 3,4,5-trihydroxy-N-(4-(thiazol-2-ylsulfamoyl)-phenyl)-benzamide inhibits the reaction [IL1B protein results in increased expression of MMP13 mRNA] (PMID 26107568)
- 3,4,5-trihydroxy-N-(4-(thiazol-2-ylsulfamoyl)-phenyl)-benzamide inhibits the reaction [IL1B protein results in increased expression of MMP1 mRNA] (PMID 26107568)
- 3,4,5-trihydroxy-N-(4-(thiazol-2-ylsulfamoyl)-phenyl)-benzamide inhibits the reaction [IL1B protein results in increased secretion of MMP1 protein] (PMID 26107568)

Effects on cell and tissue processes:
- 3,4,5-trihydroxy-N-(4-(thiazol-2-ylsulfamoyl)-phenyl)-benzamide results in increased glycosaminoglycan biosynthetic process, in Chondrocytes (PMID 26107568)
- 3,4,5-trihydroxy-N-(4-(thiazol-2-ylsulfamoyl)-phenyl)-benzamide results in increased positive regulation of cell population proliferation, in Chondrocytes (PMID 26107568)
- 3,4,5-trihydroxy-N-(4-(thiazol-2-ylsulfamoyl)-phenyl)-benzamide affects regulation of chondrocyte differentiation, in Chondrocytes (PMID 26107568)
